Relations of Homo sapiens DEFB116 in Comparative Toxicogenomics Database, through Pathway Commons
Gene-to-gene relations here were derived automatically, often by joining two papers through a shared chemical. They need not mean that one gene acts on the other.

DEFB116 is affected by 2-palmitoylglycerol [PMID 37199045]; CGP 52608 [PMID 28238834]; aflatoxin B1 [PMID 27153756]; benzo[a]pyrene [PMID 27901495].
DEFB116 is in a complex with RORA.